C8y-C8y:N1b+*-*+O5x:C8y+N5x-C8y+N4x; N5x-N4x:*-*:C8x+C8y-C8x+C8y
KEGG reaction class RC00459 (atom-type changes at the reaction centre, the different atoms and the matched atoms)

Substrate-product pairs:
  IMP / N6-(1,2-Dicarboxyethyl)-AMP

Reactions:
  GTP + IMP + L-Aspartate <=> GDP + Orthophosphate + N6-(1,2-Dicarboxyethyl)-AMP (R01135)

Pathways:
  Purine metabolism (rn00230)
  Metabolic pathways (rn01100)
  Nucleotide metabolism (rn01232)
  Biosynthesis of cofactors (rn01240)

Orthologs:
  adenylosuccinate synthase [EC:6.3.4.4] (K01939)
